Sulfasalazine (USP/INN)
KEGG drug D00448
Also called: Salazosulfapyridine (JP18); Azulfidine (TN)

Properties
- Formula: C18H14N4O5S
- Exact mass: 398.0685
- Mol weight: 398.39

Efficacy
- Anti-inflammatory disease, Antirheumatic

Diseases
- Ulcerative colitis
- Rheumatoid arthritis
- Juvenile rheumatoid arthritis

Metabolism
- Transporter: ABCG2

Class
- Anti-inflammatory
- DG01504  Nonsteroidal anti-inflammatory drug (NSAID)
- DG01909  Anti-inflammatory drug, salicylic acid derivatives
- DG01985  Disease modifying anti-rheumatic drug (DMARD)
- Transporter substrate
- DG01913  ABCG2 substrate

Classification
- Anatomical Therapeutic Chemical (ATC) classification > A ALIMENTARY TRACT AND METABOLISM > A07 ANTIDIARRHEALS, INTESTINAL ANTIINFLAMMATORY/ANTIINFECTIVE AGENTS > A07E INTESTINAL ANTIINFLAMMATORY AGENTS > A07EC Aminosalicylic acid and similar agents > A07EC01 Sulfasalazine
- USP drug classification > Inflammatory Bowel Disease Agents > Aminosalicylates and/or Prodrugs > Sulfasalazine
- Therapeutic category of drugs in Japan > 6  Agents against pathologic organisms and parasites > 62  Chemotherapeutics > 621  Sulfonamides > 6219  Others
- Drug groups > Anti-inflammatory > DG01504  Nonsteroidal anti-inflammatory drug (NSAID) > DG01909  Anti-inflammatory drug, salicylic acid derivatives
- Drug groups > Anti-inflammatory > DG01985  Disease modifying anti-rheumatic drug (DMARD)
- Drug groups > Transporter substrate > DG01913  ABCG2 substrate
- Drug classes > Anti-inflammatory > DG01504  Nonsteroidal anti-inflammatory drug (NSAID)
- Drug classes > Antirheumatic agent > DG01985  Disease modifying anti-rheumatic drug (DMARD)
- Drugs listed in the Japanese Pharmacopoeia > Chemicals
- Drug metabolizing enzymes and transporters [br08309.html] > Drug transporters
- Pharmacogenomic biomarkers [br08341.html] > Polymorphisms and mutations affecting drug response

Comment
- Sulfonamide, Salicylic acid derivative
- Same as: C07316
- Therapeutic category: 6219
- ATC code: A07EC01
- Product: D00448<JP/US>

Cross-references
- CAS: 599-79-1
- PubChem: 7847514
- ChEBI: 9334
- PDB-CCD: SAS[PDBj]
- LigandBox: D00448
- NIKKAJI: J2.073G
